RAC1/PAK1/p38/MMP2 pathway
Homo sapiens pathway, WikiPathways WP3303
Classified as: ovarian cancer; cancer pathway; signaling pathway; disease pathway

Interplay of RAC1, p38 MAPK, PAK1 and MMP2 in cell signaling pathways downstream of TEK receptor activity related to tumor growth, angiogenesis, and cell proliferation. These processes are reduced in RAC1 inactivated models of ovarian cancer. Gonzalez-Villasana, et al. Clin Cancer Res, 2015.


Proteins on this pathway have targeted assays available via the CPTAC Assay Portal.

Steps of the pathway (the order is not curated; it follows the arrows of the diagram):
1. ANG4 (ANGPT4) leads to TEK
2. TEK -- GRB14 {P}
3. TEK -- GRB2 {P}
4. TEK leads to (DOKR (DOK2), CRK)
5. TEK -- (ABIN-1 (TNIP1), ABIN-3 (TNIP3), ABIN-2 (TNIP2))
6. TEK leads to (PI3K / p110 (PIK3CA), PIK3 / p85 (PIK3R1))
7. TEK -- SHP2 (PTPN11) {P}
8. TEK -- GRB7
9. TEK leads to (STAT5A, STAT5B) (dashed line)
10. (DOKR (DOK2), CRK) -- RASA1
11. RASA1 inhibits (HRAS, NRAS, KRAS)
12. (ABIN-1 (TNIP1), ABIN-3 (TNIP3), ABIN-2 (TNIP2)) inhibits IKK2 (IKBKB):IKK1 (CHUK):IKBKG complex
13. IKK2 (IKBKB):IKK1 (CHUK):IKBKG complex leads to IKB (NFKBIA)
14. SHP2 (PTPN11) {P} leads to FAK (PTK2)
15. FAK (PTK2) catalyses [Cell migration, survival and cell-cell interaction]
16. [Cell migration, survival and cell-cell interaction] catalyses [Angiogenesis]
17. GRB7 leads to FAK (PTK2)
18. (STAT5A, STAT5B) catalyses [Cell migration, survival and cell-cell interaction]
19. ANG1 (ANGPT1) leads to TEK
20. ANG3 (ANGPTL1) inhibits TEK
21. ANG2 (ANGPT2) inhibits TEK
22. ANG2 (ANGPT2) leads to TIE1
23. PIP2 leads to PIP3 (catalysed by (PI3K / p110 (PIK3CA), PIK3 / p85 (PIK3R1)))
24. PIP3 leads to AKT (AKT1)
25. AKT (AKT1) leads to Survivin (BIRC5)
26. AKT (AKT1) leads to (NOS1, NOS2)
27. AKT (AKT1) leads to CASP9
28. AKT (AKT1) leads to BAD
29. AKT (AKT1) inhibits FKHR (FOXO1) [nucleus]
30. Survivin (BIRC5) catalyses [Cell migration, survival and cell-cell interaction]
31. (NOS1, NOS2) catalyses [Cell migration, survival and cell-cell interaction]
32. CASP9 catalyses [Cell migration, survival and cell-cell interaction]
33. BAD catalyses [Cell migration, survival and cell-cell interaction]
34. FKHR (FOXO1) [nucleus] catalyses [Cell migration, survival and cell-cell interaction]
35. SOS1 -- GRB2 {P}
36. SOS1 leads to (HRAS, NRAS, KRAS)
37. SOS1 -- NCK1 {P}
38. NCK1 {P} leads to (HRAS, NRAS, KRAS) (dashed line)
39. NCK1 {P} -- PAK1
40. PAK1 leads to JNK (MAPK8) (dashed line)
41. PAK1 leads to MAPK14 (dashed line)
42. PAK1 leads to PXN (dashed line)
43. PAK1 leads to PAK1
44. PAK1 leads to STMN1 (dashed line)
45. PAK1 leads to (MAPK11, MAPK14, MAPK13, MAPK12) (dashed line)
46. PAK1 catalyses [Regulation of actin cytoskeleton]
47. PAK1 leads to CTNNB1
48. PAK1 -- ERBB2
49. PAK1 leads to EGFR
50. (MAPK11, MAPK14, MAPK13, MAPK12) leads to EIF4EBP1 (dashed line)
51. (MAPK11, MAPK14, MAPK13, MAPK12) leads to RELA (dashed line)
52. (MAPK11, MAPK14, MAPK13, MAPK12) leads to MYC (dashed line)
53. (MAPK11, MAPK14, MAPK13, MAPK12) leads to (ERK2 (MAPK1), ERK1 (MAPK3)) (dashed line)
54. (MAPK11, MAPK14, MAPK13, MAPK12) leads to FN1 (dashed line)
55. (MAPK11, MAPK14, MAPK13, MAPK12) leads to RS1 (dashed line)
56. (MAPK11, MAPK14, MAPK13, MAPK12) leads to MSH2 (dashed line)
57. (MAPK11, MAPK14, MAPK13, MAPK12) leads to YAP1 (dashed line)
58. (MAPK11, MAPK14, MAPK13, MAPK12) leads to STAT3 (dashed line)
59. (MAPK11, MAPK14, MAPK13, MAPK12) leads to CASP7 (dashed line)
60. (MAPK11, MAPK14, MAPK13, MAPK12) leads to MAPK1
61. (MAPK11, MAPK14, MAPK13, MAPK12) leads to TP53
62. (MAPK11, MAPK14, MAPK13, MAPK12) leads to (ERK1 (MAPK3), ERK2 (MAPK1)) (dashed line)
63. (MAPK11, MAPK14, MAPK13, MAPK12) leads to RAD51 (dashed line)
64. (MAPK11, MAPK14, MAPK13, MAPK12) leads to MMP2 (dashed line)
65. RAC1 leads to Mapk (dashed line)
66. RAC1 leads to PIK3R (PIK3R1)
67. RAC1 leads to Pck(s) (dashed line)
68. RAC1 leads to BAX (dashed line)
69. RAC1 leads to MAPK8 (dashed line)
70. RAC1 leads to SAPK (MAPK9) (dashed line)
71. RAC1 leads to Integrin (ITGB1) (dashed line)
72. RAC1 leads to PAK1
73. SRC -- PAK1
74. (NFKB1, IKB (NFKBIA)) leads to IKB (NFKBIA) {P}
75. (NFKB1, IKB (NFKBIA)) leads to NFKB1
76. IKB (NFKBIA) {P} catalyses [Proteasome degradation]

Gene products (68): STAT5A, IKBKB, MAPK11, TEK, ANGPT1, MAPK3, NCK1, FN1, MAPK14, TNIP1, MAPK1, ANGPTL1, HRAS, PTPN11, RAC1, PIK3CA, MAPK13, STAT3, NFKB1, PIK3R1, AKT1, CHUK, GRB7, BAD, IKBKG, BIRC5, PAK1, NOS1, TP53, TNIP3, NFKBIA, BAX, YAP1, MAPK12, RS1, TNIP2, DOK2, MAPK8, MAPK9, STMN1, MYC, CASP9, SOS1, RAD51, SRC, NRAS, EGFR, EIF4EBP1, ITGB1, RASA1, GRB14, CTNNB1, TIE1, ANGPT4, PXN, MSH2, ERBB2, KRAS, CASP7, RELA, FOXO1, ANGPT2, GRB2, CRK, STAT5B, PTK2, NOS2, MMP2

Small molecules: PIP3 (HMDB0004249), PIP2 (CAS 245126-95-8)

Linked pathways: Cell migration, survival and cell-cell interaction; Regulation of actin cytoskeleton; Proteasome degradation; Angiogenesis
Diagram labels: Nucleus
References:
- Gonzalez-Villasana V et al. (2015) Rac1/Pak1/p38/MMP-2 Axis Regulates Angiogenesis in Ovarian Cancer. Clin Cancer Res. PMID 25595279